ITGA3 (integrin subunit alpha 3)
Homo sapiens, PhosphoSitePlus regulatory sites

Protein type: Cell adhesion; Membrane protein, integral; Motility/polarity/chemotaxis; Receptor, misc.
UniProt: P26006

Modified sites with a known effect (1):
- S1042 phosphorylation: AEMKSQPsETERLTD | function: molecular association, regulation; intracellular localization | process: cytoskeletal reorganization; cell adhesion, altered | PMID 11179420
